Methylglyoxal degradation in Halorhodospira halophila (strain DSM 244 / SL1) (Ectothiorhodospira halophila (strain DSM 244 / SL1))

Class: Secondary metabolite metabolism

Sub-pathway: (R)-lactate from methylglyoxal
Step 2 of 2: Hydroxyacylglutathione hydrolase, gene gloB (Hhal_1587), UniProt A1WXD9, EC 3.1.2.6
  an S-(2-hydroxyacyl)glutathione + H2O = a 2-hydroxy carboxylate + glutathione + H(+) [RHEA:21864]
  Cofactors: Zn(2+)
  Evidence for the pathway: by sequence model
